Curated chemical-gene interactions, Comparative Toxicogenomics Database
Organism: Anopheles gambiae

Interactions in context:
- ACE1 gene mutant form results in decreased susceptibility to the compound (PMID 17915512)

Compound: Carbamates (MeSH D002219)
